A role for the FtsQLB complex in cytokinetic ring activation revealed by an ftsL allele that accelerates division
A role for the FtsQLB complex in cytokinetic ring activation revealed by an ftsL allele that accelerates division. Mary-Jane Tsang, et al. Mol Microbiol. ;95(6):925-944. PMC4414402, F9

Shown is an illustration highlighting the major features of a model for a signaling pathway involved in controlling the initiation of cell constriction by the divisome. The transition of FtsA from an OFF to an ON conformation appears to be one of the major signals and may involve a change in polymerization state (step 1). The ON conformation of FtsA may then promote an altered, more stable, form of the Z-ring as well as directly or indirectly signaling its altered status to the FtsQLB complex (step 2). Because reduced FtsA self interaction bypasses the essential functions of FtsN, FtsN may normally facilitate the disruption of FtsA polymers to stimulate constriction (step 1). The essential domain of FtsN (E) is also likely to either communicate the status of divisome assembly directly to the FtsQLB complex to stimulate constriction (step 3) or stimulate the synthesis of septal PG by activating the septal PG biogenesis machinery (FtsW and FtsI) directly in a manner that is redundant with FtsQLB activity (not shown). Similarly, given that FtsA and FtsL variants can bypass FtsK function, FtsK may also play a role in modulating FtsA conformation and or the communication of divisome assembly status directly to FtsQLB (not shown). The input from upstream signals received by FtsQLB is likely to cause a conformational change in the complex that is, in turn, communicated to FtsW, FtsI, and the rest of the PG synthetic apparatus to stimulate cell wall remodeling and cell constriction (steps 4, 5, and 6). The entire process is likely to be reinforced by positive feedback loops involving FtsN recruitment (step 7) and possibly other as yet to be identified feedbacks. See text for details, and also the accompanying paper from Liu and co-workers for additional support for this general scheme ().
